Organism: Homo sapiens

Ligands in cell-cell communication lists:
- SHH (Sonic hedgehog protein): listed by CellPhoneDB v5; Signaling by Sonic hedgehog; ligand-receptor; PMID 25448692

Receptor: PTCH2+BOC